EC 3.1.1.5: lysophospholipase (BRENDA) (part 5 of 6)

pH optimum:
- 2 (and a second optimum at pH 7.5); Kluyveromyces lactis [Oishi 1999]
- 2.5; Schizosaccharomyces pombe [Oishi 1996]
- 3 (two pH-optima: pH 3.0 and pH 7.5); Cyberlindnera jadinii [Fujino 2006]
- 3.5-4; Saccharomyces cerevisiae [Ichimasa 1985, Ichimasa 1984]
- 4 (hydrolysis of phosphatidylcholin and lysophosphatidylcholin); Cryptococcus neoformans [Chen 2000]
- 4 (monoacylglycerols); Penicillium chrysogenum [Sugatani 1980]
- 4.5-5 (phospholipase B activity, lysophospholipase activity and transacylase activity of PLB1); Cryptococcus gattii VGIII [Wright 2004]
- 5 (lysophospholipase activity and transacylase activity, short incubation time (30 s), LPL1); Cryptococcus gattii VGIII [Wright 2004]
- 5.5-8 (lysophospholipase activity, long incubation time (5 min), LPL1); Cryptococcus gattii VGIII [Wright 2004]
- 6; Candida albicans, Mycobacterium leprae [Mirbod 1995, Prabhakaran 1996, Takahashi 1991]
- 6-7; Rattus norvegicus [Van den Bosch 1981]
- 6-8 (deacylation of 2-acyllysophosphatidylcholine, lysophospholipase I); Bos taurus [De Jong 1974]
- 6.5 (and a second optimum at pH 8.0, membrane-bound enzyme); Acanthamoeba castellanii [Victoria 1975]
- 6.5-7 (hydrolysis of 1-palmitoyl-glycero-3-phosphorylcholine); Bos taurus [Van den Bosch 1973]
- 7; Homo sapiens, Pyrococcus furiosus, Taiwanofungus camphoratus, Spiroplasma eriocheiris [Jarvis 1984, Chandrayan 2008, Hsu 2009, Zhu 2017]
- 7 (and a second optimum at pH 9.5, soluble enzyme); Acanthamoeba castellanii [Victoria 1975]
- 7.3 (activity assay); Mus musculus [Kienesberger 2008]
- 7.4; Homo sapiens [Xu 2009, Hirano 2009]
- 7.5; Caldibacillus thermoamylovorans [Sharma 2018]
- 7.5 (and a second optimum at pH 2.0); Kluyveromyces lactis [Oishi 1999]
- 7.5 (assay at); Homo sapiens [Yamashita 2009]
- 7.5 (two pH-optima: pH 3.0 and pH 7.5); Cyberlindnera jadinii [Fujino 2006]
- 7.5-9; Mus musculus [Zhang 1988]
- 8; Thermococcus kodakarensis, Vibrio cholerae serotype O1 [Cui 2012, Pride 2014]
- 8 (Tris buffer); Hordeum vulgare [Fujikura 1985]
- 8 (activity assay); Gallus gallus [Hou 2008]
- 8 (and a second optimum at pH 6.5, membrane-bound enzyme); Acanthamoeba castellanii [Victoria 1975]
- 8 (in Semimembranosus proprius and Longissimus lumborum muscle); Oryctolagus cuniculus [Alasnier 2000]
- 8 (in Tris-HCl buffer); Arabidopsis thaliana [Gao 2010]
- 8 (lysophospholipase II); Sus scrofa [Sunaga 1995]
- 8.5; Bacillus subtilis [Masayama 2010]
- 8.5 (assay at and optimal activity); Sus scrofa [Hung 2010]
- 8.5 (deacylation of 2-acyllysophosphatidylcholine, lysophospholipase II); Bos taurus [De Jong 1974]
- 8.5 (lysophospholipase II); Sus scrofa [Sunaga 1995]
- 9.5 (and a second optimum at pH 7.0, soluble enzyme); Acanthamoeba castellanii [Victoria 1975]

pH range:
- 2.2-3 (pH 2.2: about 70% of maximal activity, pH 3.0: about 65% of maximal activity); Schizosaccharomyces pombe [Oishi 1996]
- 2.5-6 (approx. 50% of maximal phospholipase activity at pH 3.0 and pH 5.0, respectively); Cryptococcus neoformans [Chen 2000]
- 2.5-7 (50-60% of maximal lysophospholipase activity at pH 3.0 and pH 5.5, respectively); Cryptococcus neoformans [Chen 2000]
- 4-11 (41% of maximal activity at pH 5.0, 79% of maximal activity at pH 6, Semimembranosus proprius muscle, 33% of maximal acitivity at pH 5, 75% of maximal activity at pH 6, Longissimus lumborum muscle); Oryctolagus cuniculus [Alasnier 2000]
- 4-7 (pH 4.0: about 45% of maximal activity, pH 7.0: about 85% of maximal activity, lysophosphatidylcholine transacylase activity, pH 4.0: about 50% of maximal activity, pH 7.0: about 80% of maximal activity, lysophosphatidyl hydrolase activity); Candida albicans [Takahashi 1991]
- 4-7 (pH 4.0: about 55% of maximal activity, pH 7.0: about 60% of maximal activity); Mycobacterium leprae [Prabhakaran 1996]
- 4-8 (pH 4.0: about 65% of maximal activity, pH 8.0: about 40% of maximal activity, production of phosphatidylcholine); Candida albicans [Mirbod 1995]
- 4.2-6 (pH 4.2: about 75% of maximal lysophospholipase activity, pH 6.0: about 75% of maximal lysophospholipase activity, short incubation time (30 s), LPL1); Cryptococcus gattii VGIII [Wright 2004]
- 5-8; Thermococcus kodakarensis [Cui 2012]
- 5-9; Taiwanofungus camphoratus [Hsu 2009]
- 5-9 (pH 5.0: about 40% of maximal activity, pH 9.0: about 50% of maximal activity); Hordeum vulgare [Fujikura 1985]
- 5-9.3 (pH 5.0: about 30% of maximal activity, pH 9.3: about 35% of maximal activity); Homo sapiens [Jarvis 1984]
- 6-8 (about 30% activity at pH 6.0, 100% activity at pH 7,0, about 40% activity at pH 8.0, no activity below pH 5.0 or above 9.0); Spiroplasma eriocheiris [Zhu 2017]
- 7 (no phospholipase B activity, no lysophospholipase activity and no transacylase activity of PLB1 is detected at short incubation time (30 s), at incubation time 5-10 min lysophospholipase activity and transacylase activity is detected (about 5% of the activity at pH 5.0), no phospholipase B activity is detected at incubation time 5-10 min); Cryptococcus gattii VGIII [Wright 2004]
- 7-9; Arabidopsis thaliana [Gao 2010]

Temperature optimum:
- 20 °C (lysophospholipase activity); Cryptococcus neoformans [Chen 2000]
- 25 °C (activity assay); Gallus gallus [Hou 2008]
- 30 °C; Taiwanofungus camphoratus, Spiroplasma eriocheiris [Hsu 2009, Zhu 2017]
- 30 °C (assay at); Homo sapiens [Yamashita 2009]
- 33 °C; Arabidopsis thaliana [Gao 2010]
- 35 °C; Schizosaccharomyces pombe [Oishi 1996]
- 37 °C; Mycobacterium leprae, Cryptococcus gattii VGIII, Vibrio cholerae serotype O1 [Prabhakaran 1996, Wright 2004, Pride 2014]
- 37 °C (activity assay); Mus musculus [Kienesberger 2008]
- 37 °C (assay at); Sus scrofa [Hung 2010]
- 37 °C (phospholipase B activity, lysophospholipase activity and transacylase activity of PLB1, no activity detectable at higher temperatures); Cryptococcus gattii VGIII [Wright 2004]
- 37 °C (phospholipase activity); Cryptococcus neoformans [Chen 2000]
- 40 °C (at pH 3.0); Cyberlindnera jadinii [Fujino 2006]
- 40 °C (lysophospholipase reaction proceeds even at 0°C and its rate increases with temperature up to roughly 50°C, the optimal temperature is near 40 °C); Homo sapiens [Yamashita 2009]
- 40 °C (transacylase activity); Cryptococcus neoformans [Chen 2000]
- 70 °C; Pyrococcus furiosus [Chandrayan 2008]
- 85 °C; Thermococcus kodakarensis [Cui 2012]

Temperature range:
- 20-30 °C; Taiwanofungus camphoratus [Hsu 2009]
- 20-40 °C (more than 50% activity between 20 and 40°C); Spiroplasma eriocheiris [Zhu 2017]
- 23-43 °C; Arabidopsis thaliana [Gao 2010]
- 25-50 °C (25°C: about 70% of maximal activity, 50°C: about 90% of maximal activity); Mycobacterium leprae [Prabhakaran 1996]
- 30-80 °C (conformational changes are negligible over the temperature range of 30-80°C); Pyrococcus furiosus [Chandrayan 2008]
- 70-95 °C; Thermococcus kodakarensis [Cui 2012]

pI:
- 3.5 (2D-electrophoresis); Cryptococcus neoformans [Chen 2000]
- 3.9 (isoelectric focusing); Cryptococcus gattii VGIII [Wright 2004]
- 5.1 (isoelectric focusing, 63000 Da species); Moraxella bovis [Shiell 2007]
- 6.05 (determined by isoelectric focusing, SDS-PAGE, extract of adult Schistosoma japonicum worm); Schistosoma japonicum [Fan 2007]
- 6.3 (isoelectric focusing 52000 Da species); Moraxella bovis [Shiell 2007]
- 6.3 (isoelectric focusing, isoenzyme LPL1); Cryptococcus gattii VGIII [Wright 2004]
- 6.4 (calculated fom amino acid sequence); Thermococcus kodakarensis [Cui 2012]
- 6.4 (predicted from nucleotide sequence); Cryptococcus neoformans [Coe 2003]
- 6.8 (calculated from amino acid sequence); Ovis aries [Liu 2016]
- 7.06 (predicted); Schistosoma japonicum [Fan 2007]

pH stability:
- 2.2-6.5 (stable between pH 2.2 and pH 6.5); Schizosaccharomyces pombe [Oishi 1996]
- 6-8.5 (unstable below pH 6.0 and above pH 8.5); Mus musculus [Zhang 1988]

Thermal stability:
- 30-50 °C (after 10 min of incubation, the enzyme shows 100% activity at 30°C, about 65% activity at 40°C, almost no activity at 50°C); Spiroplasma eriocheiris [Zhu 2017]
- 37 °C (t1/2 is 3 min); Oryctolagus cuniculus [Gross 1983]
- 4 °C (half-life in presence of 10 mM lysophosphatidylcholine is 72 h); Oryctolagus cuniculus [Gross 1983]
- 4-10 °C (enzyme is a psychrophilic enzyme and retains about 50% of its maximal activity at 10°C and 40% at 4°C); Taiwanofungus camphoratus [Hsu 2009]
- 50 °C (45% loss of lysophospholipase and transacylase activity, complete loss of phospholipase activity); Cryptococcus neoformans [Chen 2000]
- 50 °C (about 60% loss of activity of the Ca2+-depleted enzyme after 2 h, about 80% loss of activity of the Ca2+-containing enzyme after 2 h); Penicillium chrysogenum [Takeuchi 1988]
- 50 °C (inactivation above 50°C); Taiwanofungus camphoratus [Hsu 2009]
- 55 °C (30 min, 95% loss of activity); Schizosaccharomyces pombe [Oishi 1996]
- 55 °C (5 min, complete inactivation); Escherichia coli [Karasawa 1985]
- 55 °C (the enzyme has a half-life of 10.5 h, 3.7 h and 0.5 h at 55°C, 65°C and 75°C, respectively); Caldibacillus thermoamylovorans [Sharma 2018]
- 60 °C (complete loss of lysophospholipase and transacylase activity); Cryptococcus neoformans [Chen 2000]
- 60-70 °C (less than 20% activity remains after 30 min incubation at above 60°C); Bacillus subtilis [Masayama 2010]
- 70 °C (complete inactivation above); Mycobacterium leprae [Prabhakaran 1996]
- 80 °C (complete loss of activity after incubation above 80°C); Cyberlindnera jadinii [Fujino 2006]
- 85 °C (begins to unfold above 85°C, with unfolding remaining incomplete even at 95°C); Pyrococcus furiosus [Chandrayan 2008]
- 85 °C (half-life of 5 h at 85°C and 1 h at 95°C); Thermococcus kodakarensis [Cui 2012]

Stability:
- -20°C, in absence of glycerol, the enzyme loses all of its activity during the freezing and thawing process; Mus musculus [Zhang 1988]
- 60% loss of activity after 14 h dialysis in the absence of lysophosphatidylcholine, at 0-4°C; Oryctolagus cuniculus [Gross 1983]
- approximately 50% loss of activity after one 24 h freeze-thawing; Oryctolagus cuniculus [Gross 1983]
- repeated freezing and thawing causes significant loss of activity; Rattus norvegicus [Van den Bosch 1981]
- unstable in absence of glycerol and 2-mercaptoethanol; Rattus norvegicus [Van den Bosch 1981]
- unstable upon purification, enzyme activity is lost during storage at 4°C or -70°C; Cryptococcus neoformans [Coe 2003]

Storage:
- -20°C, enzyme concentration: 0.01-0.025 mg/ml, 60-70% glycerol, stable for several months; Mus musculus [Zhang 1988]
- -45°C, less than 10% loss of activity during several months; Rattus norvegicus [Van den Bosch 1981]
- -80°C, 50 mM Tris/HCl, pH 7.4, more than one year, stable; Homo sapiens [Hirano 2009]
- -80°C, stable for at least 3 months; Sus scrofa [Sunaga 1995]
- -80°C, stable for at least 4 weeks; Rattus norvegicus [Sugimoto 1994]
- 4°C, stable for several weeks; Mus musculus [Zhang 1988]

Organic solvents:
- acetonitrile (25%, substrate p-nitrophenyl palmitate, relative activiy 58%); Pyrococcus furiosus [Chandrayan 2008]
- acetonitrile (more than 90% of the enzyme activity retains after incubation with acetonitrile); Thermococcus kodakarensis [Cui 2012]
- Ethanol (25%, substrate p-nitrophenyl palmitate, relative activiy 39%); Pyrococcus furiosus [Chandrayan 2008]
- Methanol (25%, substrate p-nitrophenyl palmitate, relative activiy 20%); Pyrococcus furiosus [Chandrayan 2008]

Crystal structure:
- crystal structure of the multifunctional thioesterase I/protease I/lysophospholipase L1 in complex with octanoic acid and of the L109P mutant enzyme in complex with octanoic acid; Escherichia coli [Lo 2005]
- sitting drop vapor diffusion method, using 20% (w/v) PEG 3350, 50 mM sodium-citrate buffer, pH 4.5; Pseudomonas aeruginosa [Kovacic 2013]

Cloning:
- cloned and expressed in Escherichia coli; Taiwanofungus camphoratus [Hsu 2009]
- expressed as an N-terminal myc-tagged and C-terminal Flag-tagged fusion protein in HeLa or HEK293 cells. C-terminal Flag-tag is inserted into the prenylation site; Homo sapiens [Yamashita 2009]
- expressed in Arabidopsis thaliana seedlings; Arabidopsis thaliana [Gao 2010]
- expressed in Escherichia coli; Schistosoma japonicum [Fan 2007]
- expressed in Escherichia coli as a His-tagged fusion protein; Schistosoma japonicum [Fan 2007]
- expressed in Escherichia coli BL21(DE3) cells; Bacillus subtilis, Homo sapiens, Rattus norvegicus, Thermococcus kodakarensis, Pseudomonas aeruginosa, Ovis aries, Spiroplasma eriocheiris, Clonorchis sinensis [Masayama 2010, Satou 2010, Cui 2012, Kovacic 2013, Liu 2016, Zhu 2017, Zhou 2017]
- expressed in Escherichia coli BL21Star (DE3) cells; Vibrio cholerae serotype O1 [Pride 2014]
- expression in Escherichia coli; Rattus norvegicus, Mus musculus, Pseudomonas aeruginosa, Moraxella bovis [Sugimoto 1996, Toyoda 1999, Tamura 2004, Farn 2001, Shanado 2004]
- expression in Escherichia coli and Saccharomyces cerevisiae; Cryptococcus neoformans [Coe 2003]
- expression in Escherichia coli as a secreted, soluble, non-tagged, mature construct; Moraxella bovis [Shiell 2007]
- expression in Escherichia coli, enzyme encoded by the gene plaB is a phospholipase A and a lysophospholipase A; Legionella pneumophila [Flieger 2004]
- expression in Escherichia coli, overexpression in Legionella pneumophila completely protects from the toxic effects of lysophosphatidylcholine; Legionella pneumophila [Flieger 2002]
- expression in HL-60 cells; Homo sapiens [Ackerman 1993]
- GST-fusion protein expressed in Escherichia coli BL21, expressed in HEK-293 cell; Homo sapiens [Hirano 2009]
- into the vector pGEX-KG and subsequently into pET23a for expression in Escherichia coli BL21DE3 pLysS cells; Pyrococcus furiosus [Chandrayan 2008]
- into the vector pQE30 for expression in Escherichia coli cells; Schistosoma japonicum [Fan 2007]
- into the vectors pcDNA4HisMax and pEGFP-C1; Mus musculus [Kienesberger 2008]
- mutant cDNAs (R108A, S146A, and D392A) are expressed in Saccharomyces cerevisiae; Cryptococcus neoformans [Jones 2007]

Purification:
- ammonium sulfate precipitation and DEAE anion exchange column chromatography; Caldibacillus thermoamylovorans [Sharma 2018]
- ammonium sulfate, phenyl-Sepharose, Uno Q-1, Superose 12 HR, Superdex 200; Cryptococcus neoformans [Chen 2000]
- by affinity chromatography on Ni-NTA Superflow resin; Schistosoma japonicum [Fan 2007]
- by procedures employing acetic acid precipitation, 1-butanol solubilization and ammonium sulfate fractionation, and chromatographies; Sus scrofa [Hung 2010]
- cytosolic fractions of COS7 cell extracts containing His-tagged NRE are loaded onto a Q-Sepharose column; Mus musculus [Kienesberger 2008]
- GST affinity chromatography, GST-tag cleaved from GST-fusion protein; Homo sapiens [Hirano 2009]
- His Bind Purification Kit; Clonorchis sinensis [Zhou 2017]
- His bind resin column chromatography; Bacillus subtilis [Masayama 2010]
- HisTrap column chromatography; Ovis aries [Liu 2016]
- isoenzyme LPL1; Cryptococcus neoformans [Wright 2004]
- isoenzyme PLB1; Cryptococcus gattii VGIII [Wright 2004]
- lysophosphatidylcholine/transacylase; Katsuwonus pelamis [Hirano 2004]
- lysophospholipase I and II; Sus scrofa [Sunaga 1995]
- Ni-NTA column chromatography; Arabidopsis thaliana, Thermococcus kodakarensis, Pseudomonas aeruginosa [Gao 2010, Cui 2012, Kovacic 2013]
- Ni-NTA resin column chromatography; Spiroplasma eriocheiris [Zhu 2017]
- Ni-Sepharose 6 Fast Flow column chromatography and Superdex 200 gel filtration; Vibrio cholerae serotype O1 [Pride 2014]
- recombinant; Rattus norvegicus [Shanado 2004]
- recombinant ExoU; Pseudomonas aeruginosa [Tamura 2004]
- using a Ni-NTA affiniity column; Pyrococcus furiosus [Chandrayan 2008]
- using membranes and an anti-Flag column; Homo sapiens [Yamashita 2009]
- using Ni-NTA chromatography; Schistosoma japonicum [Fan 2007]
- using Sephadex G-75, Mono-S cation-exchange and hydroxyapatite columns; Homo sapiens [Xu 2009]

Renaturation:
- renaturation of heat denatured enzyme; Penicillium chrysogenum [Takeuchi 1988]
- the enzyme is refolded from inclusion bodies; Pyrococcus furiosus [Chandrayan 2008]

Application:
- medicine (LLPL activity is anti-atherogenic and the regulation of this enzyme might be a novel drug target for the treatment of atherosclerosis); Mus musculus [Taniyama 2005]
- medicine (Schistosome lysophospholipase may represent a new target for anti-schistosomal chemotherapy); Schistosoma japonicum [Fan 2007]
- medicine (cryptococcal phospholipase B1 is a virulence factor); Cryptococcus neoformans [Ng 2006]
- medicine (schistosome lysophospholipase may represent a new target for anti-schistosomal-chemotherapy); Schistosoma japonicum [Fan 2007]
- medicine (the cytotoxic potential and signalling properties enable Legionella pneumophila PLA, LPLA enzymes to act as bacterial virulence factors, involved in severe lung disease); Legionella pneumophila [Banerji 2008]
- medicine (the phospholipases and lysophospholipases expressed by eosinophils or other airway cells may represent therapeutic targets for blocking surfactant degradation, dysfunction and peripheral airway closure in asthma); Mus musculus, Homo sapiens [Kwatia 2007]

Names used:
- lysophospholipase activity of lysophosphatidylcholine/transacylase is smaller than the transacylase activity; Katsuwonus pelamis [Hirano 2004]
- ACLysoPL; Taiwanofungus camphoratus [Hsu 2009]
- acyl-protein thioesterase 1; Ovis aries [Liu 2016]
- acyl-protein thioesterase 1 (exhibits deacylation activity as well as lysophospholipase activity in vitro); Homo sapiens, Rattus norvegicus, Bos taurus [Satou 2010]
- acylprotein thioesterase 1; Homo sapiens [Hirano 2009]
- AfPlb1; Aspergillus fumigatus [Koehler 2006]
- AfPlb2; Aspergillus fumigatus [Koehler 2006]
- AfPlb3; Aspergillus fumigatus [Koehler 2006]
- APT1; Ovis aries [Liu 2016]
- APT1 (APT1 exhibits deacylation activity as well as lysophospholipase activity in vitro); Homo sapiens, Rattus norvegicus, Bos taurus [Satou 2010]
- ASNase1 (N-terminal domain); Homo sapiens [Karamitros 2014]
- CbPlb1; Cryptococcus gattii VGIII [Koehler 2006]
- CnLYSO1; Cryptococcus neoformans [Coe 2003]
- CnPlb1; Cryptococcus neoformans [Koehler 2006]
- cPLA2gamma (enzyme also possesses transacylation activity: with addition of lysophosphatidic acid/phosphatidic acid, pH above 8, and elevated temperature markedly increases transacylation activity); Homo sapiens [Yamashita 2009]
- endothelial lipase; Homo sapiens [Gauster 2005]
- eosinophil Charcot-Leyden crystal protein; Homo sapiens [Ackerman 1993]
- eosinophil lysophospholipases; Mus musculus, Homo sapiens [Kwatia 2007]
- ExoU; Pseudomonas aeruginosa [Tamura 2004]
- h-LPTA; Candida albicans [Mirbod 1995]
- hLysoPLA; Mus musculus, Homo sapiens [Kwatia 2007]
- hLysoPLA I; Homo sapiens [Wang 2000]
- LCAT-like lysophospholipase; Mus musculus [Taniyama 2005]
- LipC; Bacillus subtilis [Masayama 2010]
- lipoprotein-associated phospholipase A2; Thermocrispum sp. RD004668 [Yamaura 2018]
- LLPL; Mus musculus [Taniyama 2005]
- Lp-PLA2; Thermocrispum sp. RD004668 [Yamaura 2018]
- LPL; Hordeum vulgare, Caldibacillus thermoamylovorans [Fujikura 1985, Sharma 2018]
- LPL1; Cryptococcus neoformans, Cryptococcus gattii VGIII [Wright 2004]
- LPLA; Rattus norvegicus, Legionella pneumophila [Ottolenghi 2002, Flieger 2001, Banerji 2008]
- LPLase; Mus musculus, Homo sapiens [Kwatia 2007]
- LYPLA1; Caldibacillus thermoamylovorans, Ovis aries [Sharma 2018, Liu 2016]
- lysophosphatidylcholine lysophospholipase; Oryctolagus cuniculus [Baker 2000]
- lysophosphatidylcholine/transacylase; Katsuwonus pelamis [Hirano 2004]
- lysophospholipase; Rattus norvegicus, Legionella pneumophila, Oryctolagus cuniculus, Schistosoma japonicum, Homo sapiens, Mus musculus, Pyrococcus furiosus [Ottolenghi 2002, Flieger 2001, Alasnier 2000, Fan 2007, Xu 2009, Kienesberger 2008, Chandrayan 2008]
- lysophospholipase 1; Homo sapiens [Hirano 2009]
- lysophospholipase 2; Arabidopsis thaliana [Gao 2010]
- lysophospholipase 3; Mus musculus [Taniyama 2005]
- lysophospholipase A; Legionella pneumophila, Pseudomonas aeruginosa, Clonorchis sinensis [Flieger 2002, Broich 2006, Banerji 2008, Kovacic 2013, Zhou 2017, Zhou 2016]
- lysophospholipase C; Sus scrofa [Hung 2010]
- lysophospholipase I; Rattus norvegicus, Caldibacillus thermoamylovorans, Ovis aries, Spiroplasma eriocheiris [Shanado 2004, Sharma 2018, Liu 2016, Zhu 2017]
- lysophospholipase I (isoform); Homo sapiens, Rattus norvegicus, Bos taurus [Satou 2010]
- lysophospholipase II (isoform); Homo sapiens, Rattus norvegicus, Bos taurus [Satou 2010]
- lysophospholipase L2; Escherichia coli [Karasawa 1985]
- lysophospholipase-transacylase; Candida albicans [Mirbod 1995, Takahashi 1991]
- LysoPL; Thermococcus kodakarensis, Spiroplasma eriocheiris [Cui 2012, Zhu 2017]
- lysoPL2; Arabidopsis thaliana [Gao 2010]
- lysoPLA; Pseudomonas aeruginosa, Mus musculus, Vibrio sp., Clonorchis sinensis [Tamura 2004, Quistad 2004, Zhang 2013, Zhou 2017, Zhou 2016]
- LysoPLA I; Rattus norvegicus [Shanado 2004]
- lysoplasmalogen-specific phospholipase D; Thermocrispum sp. RD004668 [Yamaura 2018]
- lysoPLC (enzyme also possesses GPC phoshocholine phosphodiesterase activity and uses glycerophosphorylcholine as a substrate); Sus scrofa [Hung 2010]
- lysoPLD; Thermocrispum sp. RD004668 [Yamaura 2018]
- neuropathy target esterase; Gallus gallus [Hou 2008]
- NRE; Mus musculus [Kienesberger 2008]
- NTE; Gallus gallus [Hou 2008]
- NTE-related esterase; Mus musculus [Kienesberger 2008]
- phospholipase A; Legionella pneumophila [Banerji 2008]

References:
[Oishi 1996] Oishi, H.; Tsuda, S.; Watanabe, Y.; Tamai, Y. Purification and some properties of phospholipase B from Schizosaccharomyces pombe (1996), Biosci. Biotechnol. Biochem., 60, 1087-1092.
[Takeuchi 1988] Takeuchi, Y. Interaction of Penicillium notatum phospholipase B with divalent cations (1988), Biochim. Biophys. Acta, 960, 157-163.
[Oishi 1999] Oishi, H.; Morimoto, T.; Watanabe, Y.; Tamai, Y. Purification and characterization of phospholipase B from Kluyveromyces lactis, and cloning of phospholipase B gene (1999), Biosci. Biotechnol. Biochem., 63, 83-90.
[Fujikura 1985] Fujikura, Y.; Baisted, D. Purification and characterization of a basic lysophospholipase in germinating barley (1985), Arch. Biochem. Biophys., 243, 570-578.
[Karasawa 1985] Karasawa, K.; Kudo, I.; Kobayashi, T.; Sa-Eki, T.; Inoue, K.; Nojima, S. Purification and characterization of lysophospholipase L2 of Escherichia coli K-12 (1985), J. Biochem., 98, 1117-1125.
[Ichimasa 1985] Ichimasa, M.; Shiobara, M. Purification and some properties of soluble phospholipase B from baker's yeast (Saccharomyces cerevisiae) (1985), Agric. Biol. Chem., 49, 1083-1089.
[Jarvis 1984] Jarvis, A.A.; Cain, C.; Dennis, E.A. Purification and characterization of a lysophospholipase from human amniotic membranes (1984), J. Biol. Chem., 259, 15188-15195.
[Ichimasa 1984] Ichimasa, M.; Morooka, T.; Niimura, T. Purification and properties of a membrane-bound phospholipase B from baker's yeast (Saccharomyces cerevisiae) (1984), J. Biochem., 95, 137-145.
[Gross 1983] Gross, R.W.; Sobel, B.E. Rabbit myocardial cytosolic lysophospholipase. Purification, characterization, and competitive inhibition by L-palmitoyl carnitine (1983), J. Biol. Chem., 258, 5221-5226.
[Van den Bosch 1981] Van den Bosch, H.; Vianen, G.M.; van Heusden, G.P.H. Lysophospholipase-transacylase from rat lung (1981), Methods Enzymol., 71, 513-521.
[Sugatani 1980] Sugatani, J.; Okumura, T.; Saito, K. Studies of a phospholipase B from Penicillium notatum. Substrate specificity and properties of active site (1980), Biochim. Biophys. Acta, 620, 372-386.
[Victoria 1975] Victoria, E.J.; Korn, E.D. Plasma membrane and soluble lysophospholipases of Acanthamoeba castellanii (1975), Arch. Biochem. Biophys., 171, 255-258.
[Van den Bosch 1973] Van den Bosch, H.; Aarsman, A.J.; de Jong, J.G.; van Deenen, L.L.M. Studies on lysophospholipases. I. Purification and some properties of a lysophospholipase from beef pancreas (1973), Biochim. Biophys. Acta, 296, 94-104.
[De Jong 1974] De Jong, J.G.N.; van den Bosch, H.; Rijken, D.; van Deenen, L.L.M. Studies on lysophospholipases. III. The complete purification of two proteins with lysophospholipase activity from beef liver (1974), Biochim. Biophys. Acta, 369, 50-63.
[Sugimoto 1996] Sugimoto, H.; Hayashi, H.; Yamashita, S. Purification, cDNA cloning, and regulation of lysophospholipase from rat liver (1996), J. Biol. Chem., 271, 7705-7711.
[Mirbod 1995] Mirbod, F.; Banno, Y.; Ghannoum, M.A.; Ibrahim, A.S.; Nakashima, S.; Kitajima, Y.; Cole, G.T.; Nozawa, Y. Purification and characterization of lysophospholipase-transacylase (h-LPTA) from a highly virulant strain of Candida albicans (1995), Biochim. Biophys. Acta, 1257, 181-188.
[Toyoda 1999] Toyoda, T.; Sugimoto, H.; Yamashita, S. Sequence, expression in Escherichia coli, and characterizatiom of lysophospholipase II (1999), Biochim. Biophys. Acta, 1437, 182-193.
[Ackerman 1993] Ackerman, S.J.; Corrette, S.E.; Rosenberg, H.F.; Bennett, J.C.; Mastrianni, D.M.; Nicholson-Weller, A.; Weller, P.F.; Chin, D.T.; Tenen, D.G. Molecular cloning and characterization of human eosinophil Charcot-Leyden crystal protein (lysophospholipase) (1993), J. Immunol., 150, 456-468.
[Sugimoto 1994] Sugimoto, H.; Yamashita, S. Purification, characterization, and inhibition by phosphatidic acid of lysophospholipase transacylase from rat liver (1994), J. Biol. Chem., 269, 6252-6258.
[Sunaga 1995] Sunaga, H.; Sugimoto, H.; Nagamachi, Y.; Yamashita, S. Purification and properties of lysophospholipase isoenzymes from pig gastric mucosa (1995), Biochem. J., 308, 551-557.
[Prabhakaran 1996] Prabhakaran, K.; Harris, E.B.; Randhawa, B. Properties of lysophospholipase in Mycobacterium leprae (1996), J. Basic Microbiol., 36, 341-349.
[Takahashi 1991] Takahashi, M.; Banno, Y.; Shikano, Y.; Mori, S.; Nozawa, Y. Purification and characterization of lysophospholipase-transacylase of pathogenic fungus Candida albicans (1991), Biochim. Biophys. Acta, 1082, 161-169.
[Zhang 1988] Zhang, Y.; Dennis, E.A. Purification and characterization of a lysophospholipase from a macrophage-like cell line P388D1 (1988), J. Biol. Chem., 263, 9965-9972.
[Ottolenghi 2002] Ottolenghi, A.; Rowland, J.T. Phospholipase and lysophospholipase activity of rat eosinophil leukocytes (2002), Arch. Biochem. Biophys., 406, 190-202.
[Tamura 2004] Tamura, M.; Ajayi, T.; Allmond, L.R.; Moriyama, K.; Wiener-Kronish, J.P.; Sawa, T. Lysophospholipase A activity of Pseudomonas aeruginosa type III secretory toxin ExoU (2004), Biochem. Biophys. Res. Commun., 316, 323-331.
[Chen 2000] Chen, S.C.; Wright, L.C.; Golding, J.C.; Sorrell, T.C. Purification and characterization of secretory phospholipase B, lysophospholipase and lysophospholipase/transacylase from a virulent strain of the pathogenic fungus Cryptococcus neoformans (2000), Biochem. J., 347, 431-439.
[Baker 2000] Baker, R.R.; Chang, H.y. A metabolic path for the degradation of lysophosphatidic acid, an inhibitor of lysophosphatidylcholine lysophospholipase, in neuronal nuclei of cerebral cortex (2000), Biochim. Biophys. Acta, 1483, 58-68.
[Wang 2000] Wang, A.; Johnson, C.A.; Jones, Y.; Ellisman, M.H.; Dennis, E.A. Subcellular localization and PKC-dependent regulation of the human lysophospholipase A/acyl-protein thioesterase in WISH cells (2000), Biochim. Biophys. Acta, 1484, 207-214.
[Coe 2003] Coe, J.G.S.; Wilson, C.F.; Sorrell, T.C.; Latouche, N.G.; Wright, L.C. Cloning of CnLYSO1, a novel extracellular lysophospholipase of the pathogenic fungus Cryptococcus neoformans (2003), Gene, 316, 67-78.
[Flieger 2002] Flieger, A.; Neumeister, B.; Cianciotto, N.P. Characterization of the gene encoding the major secreted lysophospholipase A of Legionella pneumophila and its role in detoxification of lysophosphatidylcholine (2002), Infect. Immun., 70, 6094-6106.
[Flieger 2001] Flieger, A.; Gong, S.; Faigle, M.; Stevanovic, S.; Cianciotto, N.P.; Neumeister, B. Novel lysophospholipase A secreted by Legionella pneumophila (2001), J. Bacteriol., 183, 2121-2124.
[Farn 2001] Farn, J.L.; Strugnell, R.A.; Hoyne, P.A.; Michalski, W.P.; Tennent, J.M. Molecular characterization of a secreted enzyme with phospholipase B activity from Moraxella bovis (2001), J. Bacteriol., 183, 6717-6720.
[Alasnier 2000] Alasnier, C.; Gandemer, G. Activities of phospholipases A and lysophospholipases in glycolytic and oxidative skeletal muscles in the rabbit (2000), J. SCI. FOOD AGRIC., 80, 698-704.
[Quistad 2004] Quistad, G.B.; Casida, J.E. Lysophospholipase inhibition by organophosphorus toxicants (2004), Toxicol. Appl. Pharmacol., 196, 319-326.
[Shanado 2004] Shanado, Y.; Kometani, M.; Uchiyama, H.; Koizumi, S.; Teno, N. Lysophospholipase I identified as a ghrelin deacylation enzyme in rat stomach (2004), Biochem. Biophys. Res. Commun., 325, 1487-1494.
[Taniyama 2005] Taniyama, Y.; Fuse, H.; Satomi, T.; Tozawa, R.; Yasuhara, Y.; Shimakawa, K.; Shibata, S.; Hattori, M.; Nakata, M.; Taketomi, S. Loss of lysophospholipase 3 increases atherosclerosis in apolipoprotein E-deficient mice (2005), Biochem. Biophys. Res. Commun., 330, 104-110.
[Wright 2004] Wright, L.C.; Payne, J.; Santangelo, R.T.; Simpanya, M.F.; Chen, S.C.; Widmer, F.; Sorrell, T.C. Cryptococcal phospholipases: a novel lysophospholipase discovered in the pathogenic fungus Cryptococcus gattii (2004), Biochem. J., 384, 377-384.
[Lo 2005] Lo, Y.C.; Lin, S.C.; Shaw, J.F.; Liaw, Y.C. Substrate specificities of Escherichia coli thioesterase I/protease I/lysophospholipase L1 are governed by its switch loop movement (2005), Biochemistry, 44, 1971-1979.
[Flieger 2004] Flieger, A.; Rydzewski, K.; Banerji, S.; Broich, M.; Heuner, K. Cloning and characterization of the gene encoding the major cell-associated phospholipase A of Legionella pneumophila, plaB, exhibiting hemolytic activity (2004), Infect. Immun., 72, 2648-2658.
[Broich 2006] Broich, M.; Rydzewski, K.; McNealy, T.L.; Marre, R.; Flieger, A. The global regulatory proteins LetA and RpoS control phospholipase A, lysophospholipase A, acyltransferase, and other hydrolytic activities of Legionella pneumophila JR32 (2006), J. Bacteriol., 188, 1218-1226.
[Hirano 2004] Hirano, K.; Matsui, H.; Tanaka, T.; Matsuura, F.; Satouchi, K.; Koike, T. Production of 1,2-didocosahexaenoyl phosphatidylcholine by bonito muscle lysophosphatidylcholine/transacylase (2004), J. Biochem., 136, 477-483.
[Gauster 2005] Gauster, M.; Rechberger, G.; Sovic, A.; Horl, G.; Steyrer, E.; Sattler, W.; Frank, S. Endothelial lipase releases saturated and unsaturated fatty acids of high density lipoprotein phosphatidylcholine (2005), J. Lipid Res., 46, 1517-1525.
[Jones 2007] Jones, P.M.; Turner, K.M.; Djordjevic, J.T.; Sorrell, T.C.; Wright, L.C.; George, A.M. Role of conserved active site residues in catalysis by phospholipase B1 from Cryptococcus neoformans (2007), Biochemistry, 46, 10024-10032.
[Koehler 2006] Koehler, G.A.; Brenot, A.; Haas-Stapleton, E.; Agabian, N.; Deva, R.; Nigam, S. Phospholipase A2 and phospholipase B activities in fungi (2006), Biochim. Biophys. Acta, 1761, 1391-1399.
[Fujino 2006] Fujino, S.; Akiyama, D.; Akaboshi, S.; Fujita, T.; Watanabe, Y.; Tamai, Y. Purification and characterization of phospholipase B from Candida utilis (2006), Biosci. Biotechnol. Biochem., 70, 377-386.
[Fan 2007] Fan, J.; Yang, W.; Brindley, P.J. Lysophospholipase from the human blood fluke, Schistosoma japonicum (2007), Int. J. Infect. Dis., 12, 143-151.
[Kwatia 2007] Kwatia, M.A.; Doyle, C.B.; Cho, W.; Enhorning, G.; Ackerman, S.J. Combined activities of secretory phospholipases and eosinophil lysophospholipases induce pulmonary surfactant dysfunction by phospholipid hydrolysis (2007), J. Allergy Clin. Immunol., 119, 838-847.
[Ng 2006] Ng, C.K.; Obando, D.; Widmer, F.; Wright, L.C.; Sorrell, T.C.; Jolliffe, K.A. Correlation of antifungal activity with fungal phospholipase inhibition using a series of bisquaternary ammonium salts (2006), J. Med. Chem., 49, 811-816.
[Shiell 2007] Shiell, B.J.; Tachedjian, M.; Bruce, K.; Beddome, G.; Farn, J.L.; Hoyne, P.A.; Michalski, W.P. Expression, purification and characterization of recombinant phospholipase B from Moraxella bovis with anomalous electrophoretic behavior (2007), Protein Expr. Purif., 55, 262-272.
[Xu 2009] Xu, S.; Zhao, L.; Larsson, A.; Venge, P. The identification of a phospholipase B precursor in human neutrophils (2009), FEBS J., 276, 175-186.
[Banerji 2008] Banerji, S.; Aurass, P.; Flieger, A. The manifold phospholipases A of Legionella pneumophila - identification, export, regulation, and their link to bacterial virulence (2008), Int. J. Med. Microbiol., 298, 169-181.
[Kienesberger 2008] Kienesberger, P.C.; Lass, A.; Preiss-Landl, K.; Wolinski, H.; Kohlwein, S.D.; Zimmermann, R.; Zechner, R. Identification of an Insulin-regulated Lysophospholipase with homology to neuropathy target esterase (2008), J. Biol. Chem., 283, 5908-5917.
[Chandrayan 2008] Chandrayan, S.K.; Dhaunta, N.; Guptasarma, P. Expression, purification, refolding and characterization of a putative lysophospholipase from Pyrococcus furiosus: retention of structure and lipase/esterase activity in the presence of water-miscible organic solvents at high temperatures (2008), Protein Expr. Purif., 59, 327-333.
[Hou 2008] Hou, W.Y.; Long, D.X.; Wang, H.P.; Wang, Q.; Wu, Y.J. The homeostasis of phosphatidylcholine and lysophosphatidylcholine was not disrupted during tri-o-cresyl phosphate-induced delayed neurotoxicity in hens (2008), Toxicology, 252, 56-63.
[Yamashita 2009] Yamashita, A.; Tanaka, K.; Kamata, R.; Kumazawa, T.; Suzuki, N.; Koga, H.; Waku, K.; Sugiura, T. Subcellular localization and lysophospholipase/transacylation activities of human group IVC phospholipase A2 (cPLA2gamma) (2009), Biochim. Biophys. Acta, 1791, 1011-1022.
[Hsu 2009] Hsu, K.H.; Wang, S.Y.; Chu, F.H.; Shaw, J.F. Characterization and heterologous expression of a novel lysophospholipase gene from Antrodia cinnamomea (2009), J. Appl. Microbiol., 108, 1712-1722.
[Hung 2010] Hung, N.D.; Kim, M.R.; Sok, D.E. Purification and characterization of lysophospholipase C from pig brain (2010), Neurochem. Res., 35, 50-59.
[Hirano 2009] Hirano, T.; Kishi, M.; Sugimoto, H.; Taguchi, R.; Obinata, H.; Ohshima, N.; Tatei, K.; Izumi, T. Thioesterase activity and subcellular localization of acylprotein thioesterase 1/lysophospholipase 1 (2009), Biochim. Biophys. Acta, 1791, 797-805.
[Masayama 2010] Masayama, A.; Kato, S.; Terashima, T.; M?lgaard, A.; Hemmi, H.; Yoshimura, T.; Moriyama, R. Bacillus subtilis spore coat protein LipC is a phospholipase B (2010), Biosci. Biotechnol. Biochem., 74, 24-30.
[Satou 2010] Satou, M.; Nishi, Y.; Yoh, J.; Hattori, Y.; Sugimoto, H. Identification and characterization of acyl-protein thioesterase 1/lysophospholipase I as a ghrelin deacylation/lysophospholipid hydrolyzing enzyme in fetal bovine serum and conditioned medium (2010), Endocrinology, 151, 4765-4775.
[Gao 2010] Gao, W.; Li, H.Y.; Xiao, S.; Chye, M.L. Acyl-CoA-binding protein 2 binds lysophospholipase 2 and lysoPC to promote tolerance to cadmium-induced oxidative stress in transgenic Arabidopsis (2010), Plant J., 62, 989-1003.
[Cui 2012] Cui, Z.; Wang, Y.; Pham, B.P.; Ping, F.; Pan, H.; Cheong, G.W.; Zhang, S.; Jia, B. High level expression and characterization of a thermostable lysophospholipase from Thermococcus kodakarensis KOD1 (2012), Extremophiles, 16, 619-625.
[Pride 2014] Pride, A.C.; Guan, Z.; Trent, M.S. Characterization of the Vibrio cholerae VolA surface-exposed lipoprotein lysophospholipase (2014), J. Bacteriol., 196, 1619-1626.
[Karamitros 2014] Karamitros, C.S.; Konrad, M. Human 60-kDa lysophospholipase contains an N-terminal L-asparaginase domain that is allosterically regulated by L-asparagine (2014), J. Biol. Chem., 289, 12962-12975.
[Zhang 2013] Zhang, F.; Liang, P.; Chen, W.; Wang, X.; Hu, Y.; Liang, C.; Sun, J.; Huang, Y.; Li, R.; Li, X.; Xu, J.; Yu, X. Stage-specific expression, immunolocalization of Clonorchis sinensis lysophospholipase and its potential role in hepatic fibrosis (2013), Parasitol. Res., 112, 737-749.
[Kovacic 2013] Kovacic, F.; Granzin, J.; Wilhelm, S.; Kojic-Prodic, B.; Batra-Safferling, R.; Jaeger, K.E. Structural and functional characterisation of TesA - a novel lysophospholipase A from Pseudomonas aeruginosa (2013), PLoS ONE, 8, e69125.
[Yamaura 2018] Yamaura, S.; Sakasegawa, S.; Koguma, E.; Ueda, S.; Kayamori, Y.; Sugimori, D.; Karasawa, K. Novel enzymatic method for assaying Lp-PLA2 in serum (2018), Clin. Chim. Acta, 481, 184-188 .
[Sharma 2018] Sharma, A.; Meena, K.; Kanwar, S. Molecular characterization and bioinformatics studies of a lipase from Bacillus thermoamylovorans BHK67 (2018), Int. J. Biol. Macromol., 107, 2131-2140 .
[Liu 2016] Liu, N.N.; Liu, Z.S.; Hu, P.; Zhang, Y.; Lu, S.Y.; Li, Y.S.; Yang, Y.J.; Zhang, D.S.; Zhou, Y.; Ren, H.L. Full-length cDNA cloning, molecular characterization and differential expression analysis of lysophospholipase I from Ovis aries (2016), Int. J. Mol. Sci., 17, E1206 .
[Zhu 2017] Zhu, H.; Liu, P.; Du, J.; Wang, J.; Jing, Y.; Zhang, J.; Gu, W.; Wang, W.; Meng, Q. Identification of lysophospholipase protein from Spiroplasma eriocheiris and verification of its function (2017), Microbiology, 163, 175-184 .
[Zhou 2017] Zhou, L.; Shi, M.; Zhao, L.; Lin, Z.; Tang, Z.; Sun, H.; Chen, T.; Lv, Z.; Xu, J.; Huang, Y.; Yu, X. Clonorchis sinensis lysophospholipase A upregulates IL-25 expression in macrophages as a potential pathway to liver fibrosis (2017), Parasit. Vectors, 10, 295 .
[Zhou 2016] Zhou, L.; Shang, M.; Shi, M.; Zhao, L.; Lin, Z.; Chen, T.; Wu, Y.; Tang, Z.; Sun, H.; Yu, J.; Huang, Y.; Yu, X. Clonorchis sinensis lysophospholipase inhibits TGF-beta1-induced expression of pro-fibrogenic genes through attenuating the activations of Smad3, JNK2, and ERK1/2 in hepatic stellate cell line LX-2 (2016), Parasitol. Res., 115, 643-650 .